Pathway: GMP biosynthesis
Organism: Vibrio atlanticus (strain LGP32) (Vibrio splendidus (strain Mel32))

Class: Purine metabolism

Sub-pathway: GMP from XMP (L-Gln route)
Step 1 of 1: GMP synthase [glutamine-hydrolyzing], gene guaA (VS_0629), UniProt B7VJU8, EC 6.3.5.2
  XMP + L-glutamine + ATP + H2O = GMP + L-glutamate + AMP + diphosphate + 2 H(+) [RHEA:11680]
  Evidence for the pathway: by sequence model
